Effect of Fasting on the Metabolic Response of Liver to Experimental Burn Injury
Effect of Fasting on the Metabolic Response of Liver to Experimental Burn Injury. Mehmet A. Orman, et al. PLoS One. 2013;8(2):e54825. PMC3564862, F7

Note that several reaction pairs (Rxn 1 vs. Rxn 10; Rxn 3 vs. Rxn 9; Rxn 6 vs. Rxn 8; Rxn 49 vs. Rxn 50; and Rxn 44 vs. Rxn 45) form futile cycles. Thick black lines indicate active (or dominant) reactions whereas gray lines represent inactive (i.e. flux = 0) reactions. Dashed lines depict reactions not shown in detail. Positive flux values for reversible reactions which are in the gluconeogenic pathway in the figure indicate that gluconeogenesis is active. Fluxes of irreversible reactions should be equal or greater than zero. Directions of reactions are given in . Flux units are µmol/g liver/h. A: Sham+Fed group; B: Sham+Fasted group; C: Burn+Fed group; D: Burn+Fasted group.
